Pathway figure: Revealing Calcium Signaling Pathway as Novel Mechanism of Danhong Injection for Treating Acute Myocardial Infarction by Systems Pharmacology and Experiment Validation
Paper: Revealing Calcium Signaling Pathway as Novel Mechanism of Danhong Injection for Treating Acute Myocardial Infarction by Systems Pharmacology and Experiment Validation. Siyu Guo, et al. Front Pharmacol. 2022;13:839936. PMC8905633, F4
Text mining of the figure suggests these Homo sapiens genes: HTR2A, PTAFR, P2RY2, CXCR2, CHRM2, CHRM1, IL2, CXCR4, CCR5, CYSLTR1, ADRA2B, ADORA1, CHRM3, CCR2, AGTR2, ADORA3, NR3C1, SRC, GAPDH, STAT3, BCL2L1, PIK3CA, MAPK8, MAPK3, MAPK14, CASP3, APP, JUN, TNF, MAPK1
Text mining of the figure suggests these Mus musculus genes: Htr2a, Ptafr, P2ry2, Cxcr2, Chrm2, Chrm1, Il2, Cxcr4, Ccr5, Cysltr1, Adra2b, Adora1, Chrm3, Ccr2, Agtr2, Adora3, Nr3c1, Src, Gapdh, Stat3, Bcl2l1, Pik3ca, Mapk8, Mapk3, Mapk14, Casp3, App, Jun, Tnf, Mapk1

Caption: Protein-protein interaction network and module analysis. (A) DHI-AMI target protein-protein interaction network. (B) Module 1. (C) Module 2. (D) Module 3. The purple represents the common target of DHI and AMI, and the red represents the top 10 targets. (E) The interconnection diagram of 10 key targets. From yellow to red, the darker the color, the higher the MCC score.
